Organism: Vibrio campbellii (strain ATCC BAA-1116)

Sub-pathway: sn-glycerol 3-phosphate from glycerol
Step 1 of 1: Glycerol kinase, gene glpK (VIBHAR_03313), UniProt A7N1R1, EC 2.7.1.30
  glycerol + ATP = sn-glycerol 3-phosphate + ADP + H(+) [RHEA:21644]
  Regulation: Inhibited by fructose 1,6-bisphosphate (FBP).
  Function: Key enzyme in the regulation of glycerol uptake and metabolism. Catalyzes the phosphorylation of glycerol to yield sn-glycerol 3-phosphate.
  Evidence for the pathway: by sequence model

Pathway: glycerol degradation via glycerol kinase pathway (polyol metabolism) in Vibrio campbellii (strain ATCC BAA-1116).
